Curated chemical-gene interactions, Comparative Toxicogenomics Database
Organism: Sus scrofa

Interactions in context:
- the compound inhibits the reaction [fumonisin B1 results in increased expression of IL1B mRNA] (PMID 38705344)
- the compound inhibits the reaction [fumonisin B1 results in increased expression of IL6 mRNA] (PMID 38705344)
- the compound inhibits the reaction [fumonisin B1 results in increased expression of LCN2 mRNA] (PMID 38705344)
- the compound inhibits the reaction [fumonisin B1 results in increased expression of MLKL mRNA] (PMID 38705344)
- the compound inhibits the reaction [fumonisin B1 results in increased expression of MLKL protein] (PMID 38705344)
- the compound inhibits the reaction [fumonisin B1 results in increased expression of NTN1 mRNA] (PMID 38705344)
- the compound inhibits the reaction [fumonisin B1 results in increased expression of RIPK1 mRNA] (PMID 38705344)
- the compound inhibits the reaction [fumonisin B1 results in increased expression of RIPK1 protein] (PMID 38705344)
- the compound inhibits the reaction [fumonisin B1 results in increased expression of RIPK3 mRNA] (PMID 38705344)
- the compound inhibits the reaction [fumonisin B1 results in increased expression of RIPK3 protein] (PMID 38705344)
- the compound inhibits the reaction [fumonisin B1 results in increased expression of TNF mRNA] (PMID 38705344)
- the compound inhibits the reaction [fumonisin B1 results in increased expression of TNF protein] (PMID 38705344)

Effects on cell and tissue processes:
- the compound inhibits the reaction [fumonisin B1 results in increased positive regulation of necroptotic process], in Kidney, Epithelial Cells, Cell Line (PMID 38705344)

Compound: necrostatin-1 (MeSH C507699)
